Caption: Illustrates three boron-based drug delivery strategies for tumor therapy: boron drug delivery targeting L-type amino acid transporter 1 (LAT1), cell-penetrating peptide (CPP)-mediated sodium borocaptate (BSH) delivery, and passive targeting mediated by the EPR effect. Exemplar A is represented by boronophenylalanine (BPA) and the poly(vinyl alcohol)-BPA (PVA-BPA) composite, which targets the LAT1 pathway. BPA can cross the blood-brain barrier and accumulate in cells via the transport function of LAT1. However, to maintain intracellular amino acid homeostasis, LAT1 pumps BPA out of cells again in exchange for extracellular amino acids, resulting in insufficient boron drug concentration in tumor cells to meet the requirements of boron neutron capture therapy (BNCT). Although traditional continuous infusion can partially maintain intracellular boron drug concentration and prolong BPA retention time, it induces adverse effects such as phlebitis. In contrast, after being transported into cells via LAT1, PVA-BPA accumulates in endosomes/lysosomes, reducing the content of free BPA in the cytoplasm, thereby slowing LAT1-mediated BPA efflux, effectively extending BPA retention time and increasing accumulation concentration, and ultimately optimizing the boron concentration ratios of tumor-to-blood (T/B) and tumor-to-normal tissue (T/N). Exemplar B is a CPP-mediated BSH delivery system represented by BSH-11R. The composite consists of 8 BSH units and a poly-11-arginine domain, with a boron content of 20.1% (mass ratio). BSH-11R enters cells through non-receptor-dependent non-classical endocytosis, can directly penetrate the cell membrane, and accumulates in the nucleus. As shown in the bar graph in Part B, BSH exhibits high-concentration accumulation in the nucleus 24 hours after administration. Exemplar C is an EPR effect-dependent passive targeting system represented by zirconium (Zr)-tetrakis (4-carboxyphenyl) porphyrin (TCPP) metal-organic nanocrystals (MNCs). These nanocrystals have a monodisperse spherical structure with an average particle size of 100.20±6.72 nm. By virtue of the EPR effect, MNCs in the bloodstream can penetrate the tumor vessel wall, retain and accumulate in tumor tissues, achieving a boron concentration ratio of 6.20±0.90 between tumor and normal tissues and 3.80±0.35 between tumor and blood, demonstrating excellent tumor-selective accumulation capability
Paper: Targeted Nanoboron Delivery Platform for Boron Neutron Capture Therapy in Refractory Solid Tumors. Zhenchao Ma, et al. Int J Nanomedicine. 2026;21(NA). PMC13012635, F2
Pathway figure: Targeted Nanoboron Delivery Platform for Boron Neutron Capture Therapy in Refractory Solid Tumors
